YrdX3 regulon
Ralstonia eutropha H16, RegPrecise 3

Regulator family: GntR/MocR
Regulator locus tag: H16_A1644
Regulog: YrdX3 - Ralstonia
Regulator type: Transcription factor
Size: 6 genes in 1 operons
Method: comparative genomics reconstruction; positions are relative to the first gene's start codon

Regulated operons:
Operon cyoA2-cyoB2-cyoC2-cyoD2-cysI2-h16_A1638
  Site: CTTGCATGGAT-(20)-GATGTATGGGT-(37)-ATCCATACAAA at -174 (score 14.7)
  cyoA2 (H16_A1643): Cytochrome O ubiquinol oxidase subunit II (EC 1.10.3.-)
  cyoB2 (H16_A1642): Cytochrome O ubiquinol oxidase subunit I (EC 1.10.3.-)
  cyoC2 (H16_A1641): Cytochrome O ubiquinol oxidase subunit III (EC 1.10.3.-)
  cyoD2 (H16_A1640): Cytochrome O ubiquinol oxidase subunit IV (EC 1.10.3.-)
  cysI2 (H16_A1639): Sulfite reductase [NADPH] hemoprotein beta-component (EC 1.8.1.2)
  h16_A1638 (H16_A1638): Oxidoreductase probably involved in sulfite reduction
